One subsystem of Koduru2022 - Lactobacillus casei subsp. casei ATCC 393 (BioModels MODEL2210190001), a genome-scale metabolic model of Lacticaseibacillus casei: 85 reactions and 57 genes.

1. 4-amino-4-deoxychorismate synthase, EC 2.6.1.85
   Chorismate + L-Glutamine => 4-amino-4-deoxychorismate + L-Glutamate  (cytoplasm)
   Genes: COBRAProtein70 or COBRAProtein69

2. 4-aminobenzoate synthase, EC 4.1.3.38
   4-amino-4-deoxychorismate => 4-Aminobenzoate + H+ + Pyruvate  (cytoplasm)
   Genes: COBRAProtein68

3. acetolactate synthase (Also catalyzes ACHBS), EC 4.1.3.18
   H+ + 2 Pyruvate => (S)-2-Acetolactate + CO2  (cytoplasm)
   Genes: COBRAProtein53

4. dihydrofolate synthase, EC 6.3.2.12
   ATP + Dihydropteroate + L-Glutamate => ADP + 7,8-Dihydrofolate + H+ + Phosphate  (cytoplasm)
   Genes: COBRAProtein190

5. dihydrofolate reductase, EC 1.5.1.3
   7,8-Dihydrofolate + H+ + NADPH <=> NADP+ + 5,6,7,8-Tetrahydrofolate  (cytoplasm)
   Genes: COBRAProtein189

6. phosphoribosylaminoimidazolecarboxamide formyltransferase, EC 2.1.2.3
   10-Formyltetrahydrofolate + 5-Amino-1-(5-Phospho-D-ribosyl)imidazole-4-carboxamide <=> 5-Formamido-1-(5-phospho-D-ribosyl)imidazole-4-carboxamide + 5,6,7,8-Tetrahydrofolate  (cytoplasm)
   Genes: COBRAProtein86

7. formate-tetrahydrofolate ligase, EC 6.3.4.3
   ATP + Formate + 5,6,7,8-Tetrahydrofolate => 10-Formyltetrahydrofolate + ADP + Phosphate  (cytoplasm)
   Genes: COBRAProtein220

8. Methionyl tRNA formyltransferase, EC 2.1.2.9
   10-Formyltetrahydrofolate + L-Methionyl-tRNA (Met) => N Formylmethionyl tRNA + 5,6,7,8-Tetrahydrofolate  (cytoplasm)
   Genes: COBRAProtein226

9. phosphoribosylglycinamide formyltransferase, EC 2.1.2.2
   10-Formyltetrahydrofolate + N1-(5-Phospho-D-ribosyl)glycinamide <=> N2-Formyl-N1-(5-phospho-D-ribosyl)glycinamide + H+ + 5,6,7,8-Tetrahydrofolate  (cytoplasm)
   Genes: COBRAProtein278

10. Phosphoribosylglycinamide formyltransferase, EC 2.1.2.2
   N1-(5-Phospho-D-ribosyl)glycinamide + H2O + 5,10-Methenyltetrahydrofolate <=> N2-Formyl-N1-(5-phospho-D-ribosyl)glycinamide + 2 H+ + 5,6,7,8-Tetrahydrofolate  (cytoplasm)
   Genes: COBRAProtein278

11. glycine hydroxymethyltransferase, EC 2.1.2.1
   L-Serine + 5,6,7,8-Tetrahydrofolate <=> Glycine + H2O + 5,10-Methylenetetrahydrofolate  (cytoplasm)
   Genes: COBRAProtein281

12. glycine synthase, EC 2.1.2.10
   Glycine + NAD+ + 5,6,7,8-Tetrahydrofolate <=> CO2 + 5,10-Methylenetetrahydrofolate + NADH + Ammonium  (cytoplasm)
   Genes: COBRAProtein60

13. methylenetetrahydrofolate dehydrogenase (NADP), EC 1.5.1.5
   5,10-Methylenetetrahydrofolate + NADP+ <=> 5,10-Methenyltetrahydrofolate + NADPH  (cytoplasm)
   Genes: COBRAProtein393

14. methenyltetrahydrofolate cyclohydrolase, EC 3.5.4.9
   H2O + 5,10-Methenyltetrahydrofolate <=> 10-Formyltetrahydrofolate + H+  (cytoplasm)
   Genes: COBRAProtein393

15. S Aminomethyldihydrolipoylprotein 6S tetrahydrofolate aminomethyltransferase (ammonia forming), EC 2.1.2.10
   H2O + 5,10-Methenyltetrahydrofolate <=> 5-Formyltetrahydrofolate + H+  (cytoplasm)
   Genes: COBRAProtein278

16. 5,10-methylenetetrahydrofolate reductase (NADH), EC 1.5.1.20
   H+ + 5,10-Methylenetetrahydrofolate + NADH => 5-Methyltetrahydrofolate + NAD+  (cytoplasm)
   Genes: COBRAProtein396

17. 5,10-methylenetetrahydrofolate reductase (NADH), EC 1.5.1.20
   H+ + 5,10-Methylenetetrahydrofolate + NADPH => 5-Methyltetrahydrofolate + NADP+  (cytoplasm)
   Genes: COBRAProtein396

18. 5,10-methylenetetrahydrofolate reductase, EC 1.5.7.1
   2 Reduced ferredoxin + 5,10-Methylenetetrahydrofolate => 5-Methyltetrahydrofolate + 2 Oxidized ferredoxin  (cytoplasm)
   Genes: COBRAProtein396

19. 3-methyl-2-oxobutanoate hydroxymethyltransferase, EC 2.1.2.11
   3-Methyl-2-oxobutanoate + H2O + 5,10-Methylenetetrahydrofolate <=> 2-Dehydropantoate + 5,6,7,8-Tetrahydrofolate  (cytoplasm)
   Genes: COBRAProtein86

20. 2 dehydropantoate formaldehyde lyase 3 methyl 2 oxobutanoate forming, EC 4.1.2.12
   2-Dehydropantoate <=> 3-Methyl-2-oxobutanoate + Formaldehyde  (cytoplasm)
   Genes: COBRAProtein86

21. Tetrahydrofolate:L-glutamate gamma-ligase (ADP-forming), EC 6.3.2.17
   ATP + L-Glutamate + 5,6,7,8-Tetrahydrofolate <=> ADP + H+ + Phosphate + thfglu  (cytoplasm)
   Genes: COBRAProtein190

22. 5 Formiminotetrahydrofolate L glutamate N formiminotransferase, EC 2.1.2.5
   N-Formimidoyl-L-glutamate + H+ + 5,6,7,8-Tetrahydrofolate => 5-Formiminotetrahydrofolate + L-Glutamate  (cytoplasm)
   Genes: COBRAProtein226

23. glycine synthase, EC 2.1.2.10
   Glycine + NAD+ + thglu3 <=> CO2 + mlthglu3 + NADH + Ammonium  (cytoplasm)
   Genes: COBRAProtein60

24. methylenefolylpolyglutamate dehydrogenase (NAD), EC 1.5.1.5
   mlthglu3 + NADP+ => methglu3 + NADPH  (cytoplasm)
   Genes: COBRAProtein393

25. methenylfolylpolyglutamate cyclohydrolase, EC 3.5.4.9
   H2O + methglu3 <=> 10fthglu3 + H+  (cytoplasm)
   Genes: COBRAProtein393

26. glycine hydroxymethyltransferase, EC 2.1.2.1
   L-Serine + thglu3 <=> Glycine + H2O + mlthglu3  (cytoplasm)
   Genes: COBRAProtein281

27. dihydrofolate reductase, EC 1.5.1.3
   7,8-Dihydrofolate + NADP+ <=> Folate + NADPH  (cytoplasm)
   Genes: COBRAProtein189

28. 4-amino-5-hydroxymethyl-2-methylpyrimidine synthetase
   5-amino-1-(5-phospho-D-ribosyl)imidazole + H2O => 4-Amino-5-hydroxymethyl-2-methylpyrimidine + Glycolaldehyde + 0.5 O2 + Phosphate  (cytoplasm)
   Genes: COBRAProtein85

29. hydroxymethylpyrimidine kinase (ATP), EC 2.7.1.49
   4-Amino-5-hydroxymethyl-2-methylpyrimidine + ATP => 4-Amino-2-methyl-5-phosphomethylpyrimidine + ADP + H+  (cytoplasm)
   Genes: COBRAProtein349

30. phosphomethylpyrimidine kinase, EC 2.7.4.7
   4-Amino-2-methyl-5-phosphomethylpyrimidine + ATP => 2-Methyl-4-amino-5-hydroxymethylpyrimidine diphosphate + ADP  (cytoplasm)
   Genes: COBRAProtein349

31. Biotin synthase, EC 2.8.1.6
   S-Adenosyl-L-methionine + Dethiobiotin + Reduced ferredoxin + [2Fe-2S] iron-sulfur cluster => Biotin + 5'-Deoxyadenosine + Oxidized ferredoxin + H+ + L-Methionine + [2Fe-1S] desulfurated iron-sulfur cluster  (cytoplasm)
   Genes: COBRAProtein128 and COBRAProtein129

32. biotin-[acetyl-CoA-carboxylase] ligase, EC 6.3.4.15
   ATP + Biotin + H+ => Biotinyl 5 AMP + Diphosphate  (cytoplasm)
   Genes: COBRAProtein127

33. Biotinyl-5'-AMP:apo-[carboxylase] ligase (AMP-forming), EC 6.3.4.15
   Apo carboxylase + Biotinyl 5 AMP <=> AMP + Holo-carboxylase  (cytoplasm)
   Genes: COBRAProtein127

34. N6 D Biotinyl L lysine amidohydrolase, EC 3.5.1.12
   Biocyt c + H2O <=> Biotin + L-Lysine  (cytoplasm)
   Genes: COBRAProtein522

35. formate-folylpolyglutamate ligase, EC 6.3.4.3
   ATP + Formate + thglu3 => 10fthglu3 + ADP + Phosphate  (cytoplasm)
   Genes: COBRAProtein220

36. flavin reductase, EC 1.5.1.30
   H+ + NADPH + Riboflavin => NADP+ + Reduced riboflavin  (cytoplasm)
   Genes: COBRAProtein222

37. flavin reductase, EC 1.5.1.30
   H+ + NADH + Riboflavin => NAD+ + Reduced riboflavin  (cytoplasm)
   Genes: COBRAProtein224 or COBRAProtein223

38. 5-formyltetrahydrofolate cyclo-ligase, EC 6.3.3.2
   5-Formyltetrahydrofolate + ATP => ADP + 5,10-Methenyltetrahydrofolate + Phosphate  (cytoplasm)
   Genes: COBRAProtein244

39. 5-methyltetrahydropteroyltriglutamate-homocysteine S-methyltransferase, EC 2.1.1.14
   5-Methyltetrahydropteroyltri-L-glutamate + L-Homocysteine => L-Methionine + Tetrahydropteroyltri-L-glutamate  (cytoplasm)
   Genes: COBRAProtein410

40. NAD kinase, EC 2.7.1.23
   ATP + NAD+ => ADP + H+ + NADP+  (cytoplasm)
   Genes: COBRAProtein412

41. pantothenate kinase, EC 2.7.1.33
   ATP + (R)-Pantothenate => D-4'-Phosphopantothenate + ADP + H+  (cytoplasm)
   Genes: COBRAProtein470

42. phosphopantothenate-cysteine ligase, EC 6.3.2.5
   D-4'-Phosphopantothenate + CTP + L-Cysteine => N-((R)-4-Phosphopantothenoyl)-L-cysteine + CDP + H+ + Phosphate  (cytoplasm)
   Genes: COBRAProtein472

43. phosphopantothenoylcysteine decarboxylase, EC 4.1.1.36
   N-((R)-4-Phosphopantothenoyl)-L-cysteine + H+ => CO2 + Pantetheine 4'-phosphate  (cytoplasm)
   Genes: COBRAProtein472

44. pantetheine-phosphate adenylyltransferase, EC 2.7.7.3
   ATP + H+ + Pantetheine 4'-phosphate <=> Dephospho-CoA + Diphosphate  (cytoplasm)
   Genes: COBRAProtein498

45. dephospho-CoA kinase, EC 2.7.1.24
   ATP + Dephospho-CoA => ADP + CoA + H+  (cytoplasm)
   Genes: COBRAProtein198

46. (R)-4'-Phosphopantothenate:L-cysteine ligase, EC 6.3.2.5
   D-4'-Phosphopantothenate + ATP + L-Cysteine => N-((R)-4-Phosphopantothenoyl)-L-cysteine + AMP + H+ + Diphosphate  (cytoplasm)
   Genes: COBRAProtein472

47. pyridoxal kinase (Pyridoxamine), EC 2.7.1.35
   ATP + Pyridoxamine => ADP + H+ + Pyridoxamine 5'-phosphate  (cytoplasm)
   Genes: COBRAProtein504

48. pyridoxamine 5'-phosphate oxidase, EC 1.4.3.5
   H2O + O2 + Pyridoxamine 5'-phosphate => Hydrogen peroxide + Ammonium + Pyridoxal 5'-phosphate  (cytoplasm)
   Genes: COBRAProtein503

49. pyridoxal kinase (Pyridoxal), EC 2.7.1.35
   ATP + Pyridoxal => ADP + 2 H+ + Pyridoxal 5'-phosphate  (cytoplasm)
   Genes: COBRAProtein504

50. riboflavin kinase, EC 2.7.1.26
   ATP + Riboflavin => ADP + flavin mononucleotide + H+  (cytoplasm)
   Genes: COBRAProtein227

51. FMN adenylyltransferase, EC 2.7.7.2
   ATP + flavin mononucleotide + H+ => FAD + Diphosphate  (cytoplasm)
   Genes: COBRAProtein227

52. FMN reductase, EC 1.5.1.42
   flavin mononucleotide + H+ + NADH => Reduced FMN + NAD+  (cytoplasm)
   Genes: COBRAProtein228

53. NADH:flavin oxidoreductase, EC 1.5.1.42
   Reduced FMN + NAD+ <=> flavin mononucleotide + 2 H+ + NADH  (cytoplasm)
   Genes: COBRAProtein228

54. FMN reductase (NADPH), EC 1.5.1.38
   flavin mononucleotide + H+ + NADPH => Reduced FMN + NADP+  (cytoplasm)
   Genes: COBRAProtein222 or COBRAProtein229

55. thiamine diphosphokinase, EC 2.7.6.2
   ATP + Thiamin => AMP + H+ + Thiamine diphosphate  (cytoplasm)
   Genes: COBRAProtein538

56. Thiamin diphosphate phosphohydrolase, EC 3.6.1.15
   H2O + Thiamine diphosphate => H+ + Phosphate + Thiamin monophosphate  (cytoplasm)
   Genes: COBRAProtein623

57. ATP thiamin phosphate phosphotransferase, EC 2.7.4.16
   ATP + Thiamin monophosphate <=> ADP + Thiamine diphosphate  (cytoplasm)
   Genes: COBRAProtein469

58. erythrose-4-phosphate dehydrogenase, EC 1.2.1.72
   D-Erythrose 4-phosphate + H2O + NAD+ => 4-Phospho-D-erythronate + 2 H+ + NADH  (cytoplasm)
   Genes: COBRAProtein277

59. pyrimidine phosphatase, EC 3.1.3.-
   5 Amino 6 5 phosphoribitylamino uracil + H2O => 4 1 D Ribitylamino 5 aminouracil + Phosphate  (cytoplasm)
   Genes: COBRAProtein585

60. [enzyme]-S-sulfanyl-L-cysteine:adenylyl-[sulfur-carrier protein] sulfurtransferase, EC 2.8.1.4
   Adenylyl-[sulfur-carrier protein] + [2Fe-2S] iron-sulfur cluster <=> Thiocarboxy-[sulfur-carrier protein]  (cytoplasm)
   Genes: COBRAProtein407

61. NAD(P)H dehydrogenase (quinone), EC 1.6.5.2
   H+ + Menaquinone 7 + NADPH <=> fs_mqn3 + Menaquinol 7 + NADP+  (cytoplasm)
   Genes: COBRAProtein33 or COBRAProtein594

62. 3-dehydro-L-gulonate-6-phosphate carboxy-lyase, EC 4.1.1.85
   3-keto-L-gulonate-6-phosphate + H+ => CO2 + L-Xylulose 5-phosphate  (cytoplasm)
   Genes: COBRAProtein619

63. 3-Oxo-glutaryl-[ACP] methyl ester synthase, EC 1.1.1.100
   H+ + Malonyl acyl carrier protein + Malonyl-CoA methyl ester => CO2 + CoA + 3-Oxo-glutaryl-[acyl-carrier protein] methyl ester  (cytoplasm)
   Genes: COBRAProtein38

64. 3-Oxo-glutaryl-[ACP] methyl ester reductase, EC 1.1.1.100
   H+ + NADPH + 3-Oxo-glutaryl-[acyl-carrier protein] methyl ester => 3-Hydroxyglutaryl-[acyl-carrier protein] methyl ester + NADP+  (cytoplasm)
   Genes: COBRAProtein37 or COBRAProtein36

65. 3-Oxo-glutaryl-[ACP] methyl ester dehydratase, EC 4.2.1.59
   3-Hydroxyglutaryl-[acyl-carrier protein] methyl ester => Enoylglutaryl-[acyl-carrier protein] methyl ester + H2O  (cytoplasm)
   Genes: COBRAProtein31

66. Enoylglutaryl-[ACP] methyl ester reductase, EC 1.3.1.9
   Enoylglutaryl-[acyl-carrier protein] methyl ester + H+ + NADH => Glutaryl-[acyl-carrier protein] methyl ester + NAD+  (cytoplasm)
   Genes: COBRAProtein206

67. 3-Oxo-pimeloyl-[ACP] methyl ester synthase, EC 2.3.1.41
   Glutaryl-[acyl-carrier protein] methyl ester + H+ + Malonyl acyl carrier protein => acyl carrier protein + CO2 + 3-Oxo-pimeloyl-[acyl-carrier protein] methyl ester  (cytoplasm)
   Genes: COBRAProtein38

68. acyl carrier protein phosphodiesterase, EC 3.1.4.14
   acyl carrier protein + H2O => apoprotein + H+ + Pantetheine 4'-phosphate  (cytoplasm)
   Genes: COBRAProtein62 Closed in the default model.

69. acyl-carrier protein synthase, EC 2.7.8.7
   apoprotein + CoA => acyl carrier protein + H+ + Adenosine 3',5'-bisphosphate  (cytoplasm)
   Genes: (COBRAProtein63 and COBRAProtein62) or (COBRAProtein64 and COBRAProtein62)

70. 3-Oxo-pimeloyl-[ACP] methyl ester reductase, EC 1.1.1.100
   H+ + NADPH + 3-Oxo-pimeloyl-[acyl-carrier protein] methyl ester => 3-Hydroxypimeloyl-[acyl-carrier protein] methyl ester + NADP+  (cytoplasm)
   Genes: COBRAProtein37 or COBRAProtein36

71. 3-Oxo-pimeloyl-[ACP] methyl ester dehydratase, EC 4.2.1.59
   3-Hydroxypimeloyl-[acyl-carrier protein] methyl ester => Enoylpimeloyl-[acyl-carrier protein] methyl ester + H2O  (cytoplasm)
   Genes: COBRAProtein31

72. Enoylpimeloyl-[ACP] methyl ester reductase, EC 1.3.1.9
   Enoylpimeloyl-[acyl-carrier protein] methyl ester + H+ + NADH => NAD+ + Pimeloyl-[acyl-carrier protein] methyl ester  (cytoplasm)
   Genes: COBRAProtein206

73. ATP:pyridoxine 5'-phosphotransferase, EC 2.7.1.35
   ATP + Pyridoxine <=> ADP + H+ + Pyridoxine phosphate  (cytoplasm)
   Genes: COBRAProtein504

74. NAD nucleosidase, EC 3.2.2.5
   H2O + NAD+ => ADPribose + H+ + Nicotinamide  (cytoplasm)

75. nicotinamidase, EC 3.5.1.19
   H2O + Nicotinamide <=> Nicotinate + Ammonium  (cytoplasm)

76. NAPRTase, EC 2.4.2.11
   H+ + Nicotinate + 5-Phospho-alpha-D-ribose 1-diphosphate => Nicotinate D-ribonucleotide + Diphosphate  (cytoplasm)
   Genes: COBRAProtein414

77. nicotinate-nucleotide adenylyltransferase, EC 2.7.7.18
   ATP + H+ + Nicotinate D-ribonucleotide => Deamino-NAD+ + Diphosphate  (cytoplasm)
   Genes: COBRAProtein421

78. NAD synthase (nh4), EC 6.3.1.5
   ATP + Deamino-NAD+ + Ammonium => AMP + H+ + NAD+ + Diphosphate  (cytoplasm)
   Genes: COBRAProtein413

79. NAD synthase (glutamine-hydrolysing), EC 6.3.5.1
   ATP + Deamino-NAD+ + L-Glutamine + H2O => AMP + L-Glutamate + H+ + NAD+ + Diphosphate  (cytoplasm)
   Genes: COBRAProtein413

80. Nicotinate D-ribonucleotide phosphohydrolase, EC 3.1.3.5
   H2O + Nicotinate D-ribonucleotide => Nicotinate D-ribonucleoside + Phosphate  (cytoplasm)
   Genes: COBRAProtein420

81. nicotinic acid mononucleotide pyrophosphorylase, EC 2.4.2.11
   ATP + H2O + Nicotinate + 5-Phospho-alpha-D-ribose 1-diphosphate => ADP + Nicotinate D-ribonucleotide + Phosphate + Diphosphate  (cytoplasm)
   Genes: COBRAProtein414

82. dihydroneopterin aldolase, EC 4.1.2.25
   2-Amino-4-hydroxy-6-D-erythro-1,2,3-trihydroxypropyl-7,8-dihydropteridine => 2-Amino-4-hydroxy-6-hydroxymethyl-7,8-dihydropteridine + Glycolaldehyde  (cytoplasm)
   Genes: COBRAProtein683

83. Nicotinamide ribonucleotide phosphohydrolase, EC 3.1.3.5
   H2O + NMN => Phosphate + N_Ribosylnicotinamide  (cytoplasm)
   Genes: COBRAProtein420

84. ATP N ribosylnicotinamide 5 phosphotransferase, EC 2.7.1.22
   ATP + N_Ribosylnicotinamide <=> ADP + H+ + NMN  (cytoplasm)
   Genes: COBRAProtein227

85. ATP nicotinamide nucleotide adenylyltransferase, EC 2.7.7.1
   ATP + H+ + NMN => NAD+ + Diphosphate  (cytoplasm)
   Genes: COBRAProtein421

Genes: COBRAProtein53, COBRAProtein62, COBRAProtein63, COBRAProtein64, COBRAProtein68, COBRAProtein70, COBRAProtein69, COBRAProtein85, COBRAProtein86, COBRAProtein127, COBRAProtein128, COBRAProtein129, COBRAProtein189, COBRAProtein190, COBRAProtein198, COBRAProtein220, COBRAProtein222, COBRAProtein224, COBRAProtein223, COBRAProtein226, COBRAProtein227, COBRAProtein228, COBRAProtein229, COBRAProtein244, COBRAProtein278, COBRAProtein281, COBRAProtein60, COBRAProtein349, COBRAProtein393, COBRAProtein410, COBRAProtein412, COBRAProtein413, COBRAProtein414, COBRAProtein420, COBRAProtein421, COBRAProtein470, COBRAProtein472, COBRAProtein498, COBRAProtein503, COBRAProtein504, COBRAProtein538, COBRAProtein206, COBRAProtein277, COBRAProtein585, COBRAProtein407, COBRAProtein33, COBRAProtein594, COBRAProtein619, COBRAProtein396, COBRAProtein31, COBRAProtein37, COBRAProtein36, COBRAProtein38, COBRAProtein623, COBRAProtein522, COBRAProtein469, COBRAProtein683

Subsystem: Vitamin compounds metabolism